Theobromine
Homo sapiens, Comparative Toxicogenomics Database, MeSH D013805

Interactions in context:
- [CYP1A2 protein binds to and results in increased metabolism of Caffeine] which results in increased chemical synthesis of Theobromine (PMID 31132250)
- CYP1A2 protein results in increased chemical synthesis of Theobromine (PMID 1302044)
- CYP1A2 protein results in increased metabolism of Theobromine (PMID 10215755)
- furafylline affects the reaction [CYP1A2 protein results in increased metabolism of Theobromine] (PMID 10215755)
- 4-nitrophenol inhibits the reaction [CYP2E1 protein results in increased metabolism of Theobromine] (PMID 10215755)
- CYP2E1 protein results in increased chemical synthesis of Theobromine (PMID 1302044)
- CYP2E1 protein results in increased metabolism of Theobromine (PMID 10215755)
- Ditiocarb inhibits the reaction [CYP2E1 protein results in increased metabolism of Theobromine] (PMID 10215755)

Effects on cell and tissue processes:
- Theobromine results in decreased regulation of blood pressure, in Cardiovascular System (PMID 20823377)
- Theobromine results in increased regulation of blood pressure, in Cardiovascular System (PMID 20823377)
